PIM2 (Homo sapiens): relations recorded in PhosphoSitePlus

PIM2 controls phosphorylation of CDKN1A [PMID 10753973, 11231573, 11463845, 11756412, 11779850, 15001356 and 13 more]; FBP1 [PMID 24719451, 32754266]; HK2 [PMID 29985480, 31435020, 35668135]; HSF1 [PMID 23911959, 31409638]; IRS1 [PMID 15364919, 16020478, 16914728, 17360977, 17709744, 18220336 and 27 more]; LDHA [PMID 21712546, 25159151, 27281782, 36239424]; MYC [PMID 20363803, 21712546, 22115753, 22496350, 23186163, 23312004 and 8 more]; PFKFB3 [PMID 21712546, 23548149, 27251275, 33931981]; PFKFB4 [PMID 36109523]; PKM [PMID 21712546, 24142698]; PRKAA1 [PMID 19369195, 27251275, 31358902]; PSMD2 [PMID 17323924, 19413330, 19664995, 19690332, 20068231, 21044959 and 15 more]; STAT5B [PMID 11046040, 11875080, 12901872, 17822672, 19923221, 22442148 and 2 more].